Target: SPIDR
Organism: Homo sapiens
Identifier: Q14159
Protein name: DNA repair-scaffolding protein

Regulation collected from pathway and interaction resources:
1. AR (Androgen receptor) regulates transcription of SPIDR [HTRIdb, PAZAR, ReMap, DoRothEA confidence B; PMID 20610535]
2. FOXP3 (Forkhead box protein P3) regulates transcription of SPIDR [HTRIdb; PMID 20554955]
3. Transcription factors without a cited paper, each regulates transcription of SPIDR: CEBPA [PAZAR, ReMap, RegNetwork, TRED, DoRothEA confidence A]; STAT3 [ReMap, RegNetwork, TRED, DoRothEA confidence B]
4. Small molecules without a cited paper, each acts on SPIDR: 36314, 41867 [CancerDrugsDB]
5. Binding partners, no direction known: SWSAP1 [HINT, IntAct; PMID 31665741, 33961781]; ZSWIM7 [HINT, IntAct; PMID 31665741, 33961781]

Intercellular roles and location: intracellular